MNXR205876: reaction in the MetaNetX namespace

Reaction: H(+) (MNXM1) [side 1] + ADP (MNXM40333) [side 1] + Ketoprofen glucuronide (MNXM738579) [side 1] + phosphate (MNXM9) [side 1] = ATP (MNXM3) [side 1] + Ketoprofen glucuronide (MNXM738579) [side 2] + H2O (WATER) [side 1]
Mass and charge balanced. Transport between compartments.
Compounds:
- H(+) (MNXM1; mnx:PROTON), H, charge 1, SMILES [H+]
- ADP (MNXM40333; chebi:456216), C10H12N5O10P2, charge -3, SMILES NC1=NC=NC2=C1N=CN2[C@@H]1O[C@H](COP(=O)([O-])OP(=O)([O-])[O-])[C@@H](O)[C@H]1O
- Ketoprofen glucuronide (MNXM738579; chebi:165194), C22H22O9, charge 0, SMILES CC(C(=O)O[C@@H]1O[C@H](C(=O)O)[C@@H](O)[C@H](O)[C@H]1O)C1=CC(C(=O)C2=CC=CC=C2)=CC=C1
- phosphate (MNXM9; chebi:43474), HO4P, charge -2, SMILES [H]OP(=O)([O-])[O-]
- ATP (MNXM3; chebi:30616), C10H12N5O13P3, charge -4, SMILES NC1=NC=NC2=C1N=CN2[C@@H]1O[C@H](COP(=O)([O-])OP(=O)([O-])OP(=O)([O-])[O-])[C@@H](O)[C@H]1O
- H2O (WATER; mnx:WATER), H2O, charge 0, SMILES [H]O[H]

The same reaction in each source database:
- VMH KPROFEN_GLCabc: Water [cytosol] + ATP [cytosol] + Ketoprofen Glucuronide [extracellular] => h [cytosol] + ADP [cytosol] + hydrogenphosphate [cytosol] + Ketoprofen Glucuronide [cytosol]
